PIK 75
Homo sapiens, Comparative Toxicogenomics Database, MeSH C549211

PIK 75 affects the localization of protein:
- FOXO3 (PMID 26470790)

Interactions in context:
- PIK 75 inhibits the reaction [TNF protein results in increased phosphorylation of AKT1 protein] (PMID 22556157)
- PIK 75 inhibits the reaction [TNF protein results in increased activity of CD38 protein] (PMID 22556157)
- PIK 75 inhibits the reaction [EGF protein affects the localization of FOXO3 protein] (PMID 26470790)
- PIK 75 inhibits the reaction [1-(4-(6-bromobenzo(1,3)dioxol-5-yl)-3a,4,5,9b-tetrahydro-3H-cyclopenta(c)quinolin-8-yl)ethanone affects the localization of FOXO3 protein] (PMID 26470790)
- PIK 75 inhibits the reaction [Estradiol affects the localization of FOXO3 protein] (PMID 26470790)
- PIK 75 inhibits the reaction [TGX 221 affects the localization of FOXO3 protein] (PMID 26470790)
- PIK 75 inhibits the reaction [[Lipopolysaccharides co-treated with Resveratrol] results in increased expression of HMOX1 protein] (PMID 26497626)
- PIK 75 inhibits the reaction [[Lipopolysaccharides co-treated with Resveratrol] results in increased expression of NFE2L2 protein] (PMID 26497626)

Effects on cell and tissue processes:
- PIK 75 results in increased positive regulation of cell death, in Mammary Glands, Human, Cell Line, Tumor (PMID 25330770)
- PIK 75 affects protein import into nucleus, in MCF-7 Cells (PMID 26470790)
- [PIK 75 affects protein import into nucleus] which results in increased export of FOXO3 protein, in MCF-7 Cells (PMID 26470790)
- PIK 75 inhibits the reaction [[1-(4-(6-bromobenzo(1,3)dioxol-5-yl)-3a,4,5,9b-tetrahydro-3H-cyclopenta(c)quinolin-8-yl)ethanone affects protein import into nucleus] which results in increased export of FOXO3 protein], in MCF-7 Cells (PMID 26470790)
- PIK 75 inhibits the reaction [[EGF protein affects protein import into nucleus] which results in increased export of FOXO3 protein], in MCF-7 Cells (PMID 26470790)
- PIK 75 inhibits the reaction [[Estradiol affects protein import into nucleus] which results in increased export of FOXO3 protein], in MCF-7 Cells (PMID 26470790)
- PIK 75 inhibits the reaction [[TGX 221 affects protein import into nucleus] which results in increased import of FOXO3 protein], in MCF-7 Cells (PMID 26470790)
